Thiobenzamide degradation pathway (EAWAG Biocatalysis/Biodegradation Database)

Thiobenzamide Pathway Map
Amide groups are common in biological molecules (e.g. peptide bonds), but thioamides are rare. Thioamide groups are found naturally in the copper-chelating compound methanobactin described in Methylosinus trichosporium OB3b (Kim et al., 2004). The antibiotic sulfinemycin, produced by Streptomyces albus NRRL 3384, has a primary thioamide S-oxide moiety (Lee et al., 1995). Thioamide compounds such as 2-ethyl-4-pyridinecarbothioamide (ethionamide) are important second-line drugs in the treatment of multi-drug resistant Mycobacterium tuberculosis and M. leprae (Schroeder et al., 2002; Shepard et al., 1985). Toxicity of thioamides in mammals and Mycobacterium spp. is dependent on metabolic activation of the compounds via sequential oxygenations of the thioamide sulfur atom by flavoprotein monooygenases or cytochromes P450 (Debarber et al., 2000; Wang et al., 2000; Porter and Neal, 1978). Thioamide S-oxides are not toxic without further oxygenation and investigators have proposed that thioamide S,S-dioxides (which have not been isolated) or further oxidized species exert the observed toxic effects (Vannelli et al., 2002; Hanzlik and Cashman, 1983; Porter and Neal, 1978). This activity results in elimination of the thioamide sulfur and formation of nitrile and/or amide derivatives (Vannelli et al., 2002; Debarber et al., 2000; Porter and Neal, 1978).
EtaA, a thioamide-oxidizing flavin monooxygenase in Mycobacterium tuberculosis, converted thiobenzamide to thiobenzamide S-oxide and benzamide (Vannelli et al., 2002). Ralstonia pickettii TA, which can grow using thioacetamide as a sole source of nitrogen and carbon (Dodge et al., 2006), converted thiobenzamide sequentially to thiobenzamide S-oxide, benzonitrile, and benzamide. Whole M. tuberculosis cells metabolized ethionamide similarly through the corresponding S-oxide, nitrile, and amide derivatives (Debarber et al., 2000). Sulfur eliminated from thiobenzamide by R. pickettii TA was detected in the medium as sulfur dioxide/sulfite. Release of sulfur at this oxidation state from thiobezamide S,S-dioxide, the proposed intermediate after thiobenzamide S-oxide, requires an additional two-electron oxidation. The mechanisms of this additional sulfur oxidation and benzonitrile formation are unknown.
Organisms known to start this pathway: Mycobacterium tuberculosis; Ralstonia pickettii TA.

Reactions in order from the starting compound:
1. ethionamide monooxygenase (EC 1.14.13.-): Thiobenzamide + O2 + NADPH + H+ => Thiobenzamide S-oxide + NADP+ + H2O; rule bt0327: Thioamide to Thioamide S-oxide; reference: Vannelli TA, Dykman A, Ortiz de Montellano PR. J Biol Chem (2002) 277(15): 12824-9.
2. ethionamide monooxygenase (EC 1.14.13.-): Thiobenzamide S-oxide + O2 + NADPH + H+ => Thiobenzamide S,S-dioxide + NADP+ + H2O; reference: Vannelli TA, Dykman A, Ortiz de Montellano PR. J Biol Chem (2002) 277(15): 12824-9.
3. no enzyme named: Thiobenzamide S,S-dioxide => Benzonitrile + SO2 + H+ + 2e-; reference: Dodge AG, Richman JE, Johnson G, Wackett LP. Appl Environ Microbiol (2006) 72(12): 7468-76.

Text map:
                    Thiobenzamide
                Ralstonia pickettii TA
              Mycobacterium tuberculosis
                           |
                           |
                           | ethionamide monooxygenase
                           |
                           |
                           v
                 Thiobenzamide S-oxide
                           |
                           |
                           | ethionamide monooxygenase
                           |
                           |
                           v
              [Thiobenzamide S,S-dioxide]
                           |
                           |
                           | A
                           |
                           |
                           v
		     Benzonitrile
			   |
                           |
                           |
                           |
                           |
			   v
			to the
                 Benzonitrile Pathway